Caption: Proposed model for AMSH and UBPY function in the pathway of agonist-induced trafficking of PAR2. 1, proteases cleave PAR2 to expose a tethered ligand that binds to and irreversibly activates the receptor. 2, G protein receptor kinases (GRK) phosphorylate PAR2, which induces membrane translocation of β-arrestins. β-Arrestins interact with phosphorylated PAR2 to uncouple the receptor from heterotrimeric G proteins, resulting in desensitization. The E3 ubiquitin ligase c-Cbl translocates to the plasma membrane and endosomes to mediate multi-monoubiquitination of activated PAR2. 3, β-arrestins serve as adaptors for clathrin- and AP2-mediated endocytosis of PAR2. 4, β-arrestins co-internalize with the receptor and recruit a MAPK complex that mediates PAR2signaling through the ERK1/2 pathway. 5, PAR2 associates with the Hrs-STAM complex in clathrin-coated microdomains of the early endosome. Hrs/STAM recruit further components of the ESCRT machinery, leading to receptor sorting into intralumenal vesicles. These vesicles give rise to MVBs and late endosomes that ultimately fuse with lysosomes and release their internal vesicles within the lysosomal lumen. AMSH and UBPY deubiquitinate PAR2, allowing the deubiquitinated receptor to invaginate into the lumen of the MVB vesicles. 6, PAR2 is degraded in lysosomes, resulting in permanent down-regulation of PAR2signaling. 7, resensitization of protease signaling requires mobilization of PAR2 from prominent stores in the Golgi apparatus and eventually synthesis of new receptors.
Paper: Endosomal Deubiquitinating Enzymes Control Ubiquitination and Down-regulation of Protease-activated Receptor 2. Burcu Hasdemir, et al. J Biol Chem. 2009 Oct 9;284(41):28453-28466. PMC2788894, F11
Pathway figure: Proposed model for AMSH and UBPY function in the pathway of agonist-induced trafficking of PAR2
